2,2'-dihydroxy-6,6'-dinaphthyldisulfide
Danio rerio, Comparative Toxicogenomics Database, MeSH C018923

Interactions in context:
- 2,2'-dihydroxy-6,6'-dinaphthyldisulfide inhibits the reaction [[6-fluorotestosterone co-treated with Norgestrel] binds to and results in increased activity of AR protein] (PMID 33049310)
- 2,2'-dihydroxy-6,6'-dinaphthyldisulfide binds to and results in increased activity of ESR1 protein (PMID 33049310)
- 2,2'-dihydroxy-6,6'-dinaphthyldisulfide binds to and results in increased activity of ESR2A protein (PMID 33049310)
- 2,2'-dihydroxy-6,6'-dinaphthyldisulfide binds to and results in increased activity of ESR2B protein (PMID 33049310)
- 2,2'-dihydroxy-6,6'-dinaphthyldisulfide binds to and results in increased activity of THRAA protein (PMID 33049310)
- 2,2'-dihydroxy-6,6'-dinaphthyldisulfide binds to and results in increased activity of THRB protein (PMID 33049310)
